Biotransformation rule bt0436: 4-substituted Phenol -> Hydroquinone + primary Alcohol (EAWAG-BBD)

Aerobic Likelihood: Neutral
EAWAG-BBD Reaction(s):
- Bisphenol A (CC(C)(c1ccc(O)cc1)c1ccc(O)cc1) + O2 + NADPH + 2H+ + H2O => Hydroquinone (Oc1ccc(O)cc1) + 4-(2-Hydroxypropan-2-yl)phenol (CC(C)(O)c1ccc(O)cc1) + H2O + NADP+ + H+; catalysed by bisphenolA 1-monooxygenase (EC 1.14.-.-); via [2-(4-Hydroxyphenyl)-isopropyl cation]; reference: Gabriel FL, Cyris M, Giger W, Kohler HP. Chem Biodivers (2007) 4(9): 2123-37.
- 4-(1-Ethyl-1,4-dimethyl-pentyl)phenol (CCC(C)(CCC(C)C)c1ccc(O)cc1) + O2 + 2H+ + 2e- => Hydroquinone (Oc1ccc(O)cc1) + 3,6-Dimethylheptan-3-ol; catalysed by 4-(1-ethyl-1,4-dimethyl-pentyl)phenol monoxygenase (EC 1.14.-.-); via [4-[(1-Ethyl-1,4-dimethyl-pentyl)oxy]-4-hydroxycyclohexa-2,5-dien-1-one]; reference: Gabriel FL, Heidlberger A, Rentsch D, Giger W, Guenther K, Kohler HP. J Biol Chem (2005) 280(16): 15526-33.
Comments:
The phenol is substituted only in the 4 position. The only substituent allowed is -C(R)(CH3)(R,Ar).
Enzymes whose known reactions match this rule in silico (enviLink): bisphenolA 1-monooxygenase (EC 1.14.-.-).